Pathway figure: GSK3 signaling in neural development
Paper: GSK3 signaling in neural development. Eun-Mi Hur, et al. Nat Rev Neurosci. ;11(8):539-551. PMC3533361, Figure 1
Possible Homo sapiens genes, matched automatically to the figure's text: LRP6, LRP5, CDC42, PTEN, DISC1, APC

Caption: Upon activation of the phosphatidylinositol 3-kinase (PI3K) pathway downstream of receptor tyrosine kinase (RTK) signaling, AKT is thought to be the major kinase that inactivates GSK3 via phosphorylation of the N-terminal serine residue (S21 in GSK3α and S9 in GSK3β) (1). Phosphorylation of GSK3β (but not GSK3α) at S389 by p38 mitogen-activated protein kinase (MAPK) might be an alternative mechanism for inactivation (2). GSK3 regulation in the Wnt pathway is distinct from the way by which RTK signaling inhibits GSK3. In the canonical Wnt pathway, Wnt signaling recruits the destruction complex to the membrane, leading to the phosphorylation of the cytoplasmic tail of low-density lipoprotein receptor-related protein (LRP) 5/6 by casein kinase (CK) and GSK3β. Phosphorylated PPPSPXS motifs in the LRP5/6 intracellular domain directly inhibit GSK3’s activity towards β-catenin (3) , . In neuronal progenitor cells, a recent study showed that Disrupted in schizophrenia (DISC) 1 directly interacts with GSK3 and prevents it from phosphorylating β-catenin (4). Both in the Wnt and the RTK signaling pathways, GSK3 activity is also regulated by polarity proteins (5). GSK3 interacts with the Par complex — composed of Par3, Par6, and atypical protein kinase C (aPKC) — and so becomes phosphorylated and inactivated. Although phosphorylation of GSK3 occurs as a consequence, GSK3 phosphorylation is not required for its inactivation. β-cat, β-catenin; Dvl, dishevelled; Fz, Frizzled; PTEN, phosphatase and tensin homologue deleted on chromosome 10; RAP1b, Ras-related protein 1b.
